spermine nitric oxide complex
Mus musculus, Comparative Toxicogenomics Database, MeSH C091861

Spermine nitric oxide complex results in increased expression of mRNA:
- Hmox1 (PMID 14658758)
- Spp1 (PMID 10868913)

Spermine nitric oxide complex results in increased expression of protein:
- Hmox1 (PMID 14658758)
- Il4 (PMID 16533816)

Spermine nitric oxide complex affects the localization of protein:
- Nfatc1 (PMID 16533816)

Interactions in context:
- PRKG1 protein affects the reaction [spermine nitric oxide complex results in increased expression of IL4 protein] (PMID 16533816)
- SOD1 protein affects the susceptibility to spermine nitric oxide complex (PMID 10698074)
